Pathway: FAD biosynthesis
Organism: Pseudomonas fluorescens

Class: Cofactor biosynthesis

Sub-pathway: FAD from FMN
Step 1 of 1: Bifunctional riboflavin kinase/FMN adenylyltransferase, gene ribF, UniProt P22990, EC 2.7.1.26, 2.7.7.2
  riboflavin + ATP = FMN + ADP + H(+) [RHEA:14357]
  FMN + ATP + H(+) = FAD + diphosphate [RHEA:17237]
  Function: Catalyzes the phosphorylation of riboflavin to FMN followed by the adenylation of FMN to FAD.
  Evidence for the pathway: by similarity
